Caption: A general SBGN diagram of the modular model describing metabolism in human muscle fibers (A) taking into account metabolic processes in the cytoplasm (B) and the mitochondrion (D), and transport reactions between two compartments (C) as well as modules of the Ca2+-dependent signaling pathway and AMPK activity considering different isoforms. Designations of input/output/contact ports are described above in the main text. The vertices of the bipartite graph in the Cytosol/Mitochondrion and Transport submodules correspond to the respective biochemical or transport reaction depending on the submodule. Each fiber type module also comprises submodules of Ca2+- and AMPK-dependent signaling pathways. All details for each submodule and zoomed-in subfigures are in the .
Paper: A Modular Mathematical Model of Exercise-Induced Changes in Metabolism, Signaling, and Gene Expression in Human Skeletal Muscle. Ilya R. Akberdin, et al. Int J Mol Sci. 2021 Oct;22(19):10353. PMC8508736, F6
Pathway figure: Modular Mathematical Model of Exercise-Induced Changes in Metabolism, Signaling, and Gene Expression in Human Skeletal Muscle
